A biochemical reaction

[Equation]
L-Tyrosine <=> (S)-beta-Tyrosine

[Compounds]
- L-Tyrosine (C00082, C9H11NO3)
- (S)-beta-Tyrosine (C21308, C9H11NO3)

[Substrate-product pairs]
- L-Tyrosine / (S)-beta-Tyrosine (RC00366)

[Pathways]
- Biosynthesis of enediyne antibiotics (map01059)
- Metabolic pathways (map01100)
- Biosynthesis of secondary metabolites (map01110)

[Modules]
- C-1027 beta-amino acid moiety biosynthesis, tyrosine => 3-chloro-4,5-dihydroxy-beta-phenylalanyl-PCP (M00827)
- Maduropeptin beta-hydroxy acid moiety biosynthesis, tyrosine => 3-(4-hydroxyphenyl)-3-oxopropanoyl-PCP (M00828)

This reaction is L-tyrosine 2,3-aminomutase.
KEGG reaction R11366

[Enzymes]
- tyrosine 2,3-aminomutase (EC 5.4.3.6)

[Orthologs]
- MIO-dependent L-tyrosine 2,3-aminomutase (sgcC4, mdpC4, K21181)
